# Lubiprostone (JAN/USAN/INN)
KEGG drug D04790
Also called: Amitiza (TN)

[Properties]
  Formula: C20H32F2O5
  Exact mass: 390.2218
  Mol weight: 390.46

[Efficacy]
  Peristaltic accelerator, Softener, Clc chloride channel inhibitor

[Diseases]
  Irritable bowel syndrome with constipation

[Targets]
  CLCN2

[Pathways of the targets]
  Mineral absorption (hsa04978)

[Class]
  Gastrointestinal agent
  DG01770  Laxative

[Classification]
  Anatomical Therapeutic Chemical (ATC) classification > A ALIMENTARY TRACT AND METABOLISM > A06 DRUGS FOR CONSTIPATION > A06A DRUGS FOR CONSTIPATION > A06AX Other drugs for constipation > A06AX03 Lubiprostone
  USP drug classification > Gastrointestinal Agents > Anti-constipation Agents > Lubiprostone
  Therapeutic category of drugs in Japan > 2  Agents affecting individual organs > 23  Digestive organ agents > 235  Purgatives, clysters > 2359  Others
  Drug groups > Gastrointestinal agent > DG01770  Laxative
  Drug classes > Gastrointestinal agent > DG01770  Laxative
  Target-based classification of drugs > Ion channels > Other ion channels > Chloride channel > CLCN2
  New drug approvals in the USA [br08319.html] > New molecular entities and new therapeutic biological products
  New drug approvals in Japan [br08318.html] > Drugs with new active ingredients
  New drug approvals in the USA, Europe and Japan [br08328.html] > Approval dates by FDA, EMA and PMDA

[Comment]
  CAS Registry number (136790-76-6) are given for the tautomeric monocyclic isomer
  Prostaglandin E1 derivative
  Treatment of constipation and bowel preparation
  Same as: C13707
  Therapeutic category: 2359
  ATC code: A06AX03
  Product: D04790<JP/US>

[Cross-references]
  CAS: 333963-40-9
  PubChem: 47206600
  LigandBox: D04790
